Organism: Homo sapiens

Regulation collected from pathway and interaction resources:
- PRKCA (Protein kinase C alpha type) acts on [this gene product] [PhosphoSite, phosphoELM; PMID 10801835, 15322105]
- DCC (Netrin receptor DCC) activates [this gene product] [HPRD, Wang; PMID 16244667]
- EGFR (Epidermal growth factor receptor) acts on [this gene product] [CancerCellMap, HPRD, NetPath, PhosphoPoint, SPIKE, Wang; PMID 7761838]
- Signalling regulators without a cited paper, each activates [this gene product]: NTN1 [Wang]
- AR (Androgen receptor) regulates transcription of [this gene product] [HTRIdb; PMID 20610535]
- Phosphorylation at Ser165 by PRKCA [KEA, PhosphoSite, phosphoELM; PMID 15322105]
- Binding partners, no direction known: GAB2 [Cui2007, Wang]; HSDL1 [HINT, SPIKE; PMID 17353931, 33961781, 17145710]; PLCG1 [HPRD, NetPath, SPIKE, Wang; PMID 7761838]; TCF7L2 [Cui2007, Wang]

Intercellular roles and location: intracellular
NetPath pathways: Epidermal growth factor receptor (EGFR)

Target: PITPNA
Identifier: Q00169
Protein name: Phosphatidylinositol transfer protein alpha isoform